Reaction: taxa-4(20),11-dien-5alpha-ol (MNXM1295) + a reduced flavin (MNXM728238) + O2 (MNXM735438) = taxa-4(20),11-dien-5alpha,13alpha-diol (MNXM3100) + an oxidized flavin (MNXM729100) + H2O (WATER)
Not balanced or not checked.
Compounds:
- taxa-4(20),11-dien-5alpha-ol (MNXM1295; chebi:30038), C20H32O, charge 0, SMILES C=C1[C@H]2C[C@@H]3CCC(C)=C(CC[C@]2(C)CC[C@@H]1O)C3(C)C
- a reduced flavin (MNXM728238; chebi:62787), C12H11N4O2*, charge 0, SMILES [*]N1C2=CC(C)=C(C)C=C2NC2=C1NC(=O)NC2=O
- O2 (MNXM735438; chebi:15379), O2, charge 0, SMILES O=O
- taxa-4(20),11-dien-5alpha,13alpha-diol (MNXM3100; chebi:30041), C20H32O2, charge 0, SMILES C=C1[C@H]2C[C@@H]3C[C@H](O)C(C)=C(CC[C@]2(C)CC[C@@H]1O)C3(C)C
- an oxidized flavin (MNXM729100; chebi:60531), C12H8N4O2*, charge -1, SMILES [*]N1C2=CC(C)=C(C)C=C2N=C2C(=O)[N-]C(=O)N=C21
- H2O (WATER; mnx:WATER), H2O, charge 0, SMILES [H]O[H]

The same reaction in each source database:
- MetaCyc: taxa-4(20),11-dien-5alpha-ol + dioxygen + a reduced [NADPH-hemoprotein reductase] => taxa-4(20),11-dien-5alpha,13alpha-diol + H2O + an oxidized [NADPH-hemoprotein reductase]

Names: taxane 13alpha-hydroxylase
EC numbers: 1.14.14.106 (taxane 13alpha-hydroxylase)
Source identifiers: MetaCyc 1.14.13.77-RXN
MetaNetX MNXR149485
